# SH3 domain-containing protein Dlish
KEGG ortholog K26546
Symbol: Dlish

## Functional classification
KEGG Orthology (KO) > Brite Hierarchies > Protein families: genetic information processing > Ubiquitin system
Ubiquitin system > Ubiquitin ligases (E3) > Multi subunit type E3 > Multi subunit type E3 associated proteins

## Genes in model organisms
Drosophila melanogaster (fruit fly): Dlish
Caenorhabditis elegans (nematode): C26C6.8

## Cross-references
GO: 0045296

## References
Zhang Y et al. The novel SH3 domain protein Dlish/CG10933 mediates fat signaling in Drosophila by binding and regulating Dachs. Elife 5:e16624 (2016) doi:10.7554/eLife.16624
